Pathway figure: Protein–protein interaction and pathways analysis
Paper: Rainbow Trout IgM+ B Cells Preferentially Respond to Thymus-Independent Antigens but Are Activated by CD40L. Aitor G. Granja, et al. Front Immunol. 2019;10:2902. PMC6927014, F6
Text mining of the figure suggests these Homo sapiens genes: AKT1, MYC, PCK1, BCL2L1, PCK2, BFAR, FRK, CSF3R, EPOR, ITGA6, RBL2, TNN, TNR, IL7R, ITGB3, PTEN, THBS1, PGF, YWHAG, MAG, VWF, ITGB7, TLR2, LAMC2, MDM2, IL1B, VCAM1, TNF, LAT, ATM, BLNK, BCR, SYK, LYN, 100187907, XIAP, LCK, TRADD, CD40, TRAF3, TES, TRIM25, LBP, MT-CO2, CARD11, TRA, LTA, LTB
Text mining of the figure suggests these Mus musculus genes: tor, Pot1a, Akt1, Myc, Pck1, Bcl2l1, Pck2, Bfar, Frk, Csf3r, Tol1, Epor, Itga6, Rbl2, Tnn, Tnr, Il7r, Itgb3, cla, Em, da, Itga2b, Pten, Thbs1, Pgf, Itga1, Ywhag, Mag, Vwf, Itgb7, Tlr2, Lamc2, Mdm2, Il1b, Vcam1, Tnf, tch, Lat, Atm, Blnk, Bcr, Syk, Ba1, Lyn, Xiap, Lck, Tradd, Traf3, Tes, thf, Traf2, Trim25, Lbp, mt-Co2, Card11, Ps, st, ur, Lta, Ltb, nd, baf

Caption: Protein–protein interaction and pathways analysis. (A) Protein–protein interaction network highlighting proteins from pathways related to immune system which were identified with significant enrichment within differentially expressed genes from TNP-KLH or TNP-LPS stimulated IgM+ B cells. Dark blue, TNF signaling pathway; red, NF-κB signaling pathway; green, Jak-STAT signaling pathway; yellow, PI3K-Akt signaling pathway. (B) Overview of the PI3K-Akt signaling pathway. (C) Overview of the NF-κB signaling pathway. Enzymes showing mapped reads during the experiment are highlighted according log2FC. Enzymes without identified homologs in O. mykiss are shown as white. For each node, the first section of square indicates the log2FC value observed in response to TNP-KLH stimulation, whereas the second section of square shows the log2FC value observed in response to TNP-LPS. When several genes were identified for one node, the gene with maximum absolute value was selected. To the right, differentially expressed genes (FDR p < 0.05) are listed. The color gradient represents highly upregulated (red) to highly downregulated (cyan blue) genes. The exact log2FC values are given for each gene and “NE 1c” is indicated when no mapped reads were identified for one condition.
